The insulin receptor (IR) with its two subtypes IR-A and IR-B, the insulin growth factor 1 receptor (IGF-IR) and the hybrid receptors (IGF-1R/IR-A and IGF-1R/IR-B)
The Link between the Metabolic Syndrome and Cancer. Sandra Braun, et al. Int J Biol Sci. 2011;7(7):1003-1015. PMC3164150, F1

The insulin receptor (IR) with its two subtypes IR-A and IR-B, the insulin growth factor 1 receptor (IGF-IR) and the hybrid receptors (IGF-1R/IR-A and IGF-1R/IR-B). Structurally, IR and the IGF-1R have two extracellular α-subunits and two transmembrane β-subunits that are jointed to each other by disulfide bonds. Affinity, insulin binds with high affinity to IR-A or IR-B but has low affinity for IGF-1R, while insulin has no binding to the hybrid receptors. IGF-1 binds to the IGF-1R and to the hybrid receptor IGF-1R/IR-A or IGF-1R/IR-B. IGF-2 binds to IR-A, IGF-1R or to IGF-1R/IR-A hybrid receptor. Signaling, ligand binding to insulin receptor-A or to IGF-1 receptor mediates the mitogenic signaling pathway, while ligand binding to insulin receptor-B activates metabolic signaling. Binding to the hybrid receptors, leading to mitogenic or metabolic signaling, is determined by the IR isoform that formed the hybrid receptors. Reproduced by permission of the RMMJ .

Text mining of the figure suggests these Homo sapiens genes: IGF2, IGF1, IGF1R
